transcriptional regulator RtcR (rtcR, PA4581)

Organism: Pseudomonas aeruginosa PAO1
Location: Cytoplasmic
General function: regulation of transcription, DNA-templated
Specific function: ATP binding